Equation: tetrahydrocurcumin + 2 NADP(+) = curcumin + 2 NADPH + 2 H(+)
Left side:
- tetrahydrocurcumin: CHEBI:67263; formula C21H24O6, charge 0; SMILES COc1cc(CCC(=O)CC(=O)CCc2ccc(O)c(OC)c2)ccc1O
- 2 x NADP(+) [NADP(3−)]: CHEBI:58349; formula C21H25N7O17P3, charge -3; SMILES NC(=O)c1ccc[n+]([C@@H]2O[C@H](COP(=O)([O-])OP(=O)([O-])OC[C@H]3O[C@@H](n4cnc5c(N)ncnc54)[C@H](OP(=O)([O-])[O-])[C@@H]3O)[C@@H](O)[C@H]2O)c1
Right side:
- curcumin: CHEBI:3962; formula C21H20O6, charge 0; SMILES COc1cc(/C=C/C(=O)CC(=O)/C=C/c2ccc(O)c(OC)c2)ccc1O
- 2 x NADPH [NADPH(4−)]: CHEBI:57783; formula C21H26N7O17P3, charge -4; SMILES NC(=O)C1=CN([C@@H]2O[C@H](COP(=O)([O-])OP(=O)([O-])OC[C@H]3O[C@@H](n4cnc5c(N)ncnc54)[C@H](OP(=O)([O-])[O-])[C@@H]3O)[C@@H](O)[C@H]2O)C=CC1
- 2 x H(+) [hydron]: CHEBI:15378; formula H, charge 1; SMILES [H+]
Reaction SMILES (left to right): COC1=C(O)C=CC(CCC(=O)CC(=O)CCC2=CC(OC)=C(O)C=C2)=C1.NC(=O)C1=CC=C[N+]([C@@H]2O[C@H](COP(=O)([O-])OP(=O)([O-])OC[C@H]3O[C@@H](N4C=NC5=C4N=CN=C5N)[C@H](OP(=O)([O-])[O-])[C@@H]3O)[C@@H](O)[C@H]2O)=C1.NC(=O)C1=CC=C[N+]([C@@H]2O[C@H](COP(=O)([O-])OP(=O)([O-])OC[C@H]3O[C@@H](N4C=NC5=C4N=CN=C5N)[C@H](OP(=O)([O-])[O-])[C@@H]3O)[C@@H](O)[C@H]2O)=C1>>COC1=C(O)C=CC(/C=C/C(=O)CC(=O)/C=C/C2=CC(OC)=C(O)C=C2)=C1.NC(=O)C1=CN([C@@H]2O[C@H](COP(=O)([O-])OP(=O)([O-])OC[C@H]3O[C@@H](N4C=NC5=C4N=CN=C5N)[C@H](OP(=O)([O-])[O-])[C@@H]3O)[C@@H](O)[C@H]2O)C=CC1.NC(=O)C1=CN([C@@H]2O[C@H](COP(=O)([O-])OP(=O)([O-])OC[C@H]3O[C@@H](N4C=NC5=C4N=CN=C5N)[C@H](OP(=O)([O-])[O-])[C@@H]3O)[C@@H](O)[C@H]2O)C=CC1.[H+].[H+]
Status: approved, chemically balanced.

Enzymes curated in Swiss-Prot (1 proteins, 1 organisms):
- Escherichia coli (strain K12): curA (P76113; physiological direction right-to-left; experimental; PMID:21467222)

Literature: PMID:21467222

Enzyme classification: EC 1.3.1.n3, curcumin reductase
Gene Ontology function: GO:0052849 curcumin reductase (NADP+) activity
Comment: Multi-step reaction: RHEA:34811 and RHEA:34819
Rhea entry RHEA:34815.
